T-box(Met) regulon
Lactobacillus johnsonii NCC 533, RegPrecise 3

Biological process: Amino acid metabolism
Effector: Met-tRNA
Regulator family: RF00230
Regulog: T-box(Met) - Lactobacillaceae
Regulator type: RNA regulatory element
Size: 5 genes in 2 operons
Method: comparative genomics reconstruction; positions are relative to the first gene's start codon

Regulated operons:
Operon metE2-rhc
  Element: TTAAAGCTTAGAAAA... at -459 (score 93.3)
  metE2 (LJ0632): Methionine synthase II, vitamin-B12 independent (EC 2.1.1.14)
  rhc (LJ0631): S-ribosylhomocysteine lyase (EC 4.4.1.21) / Autoinducer-2 production protein LuxS
Operon metQ-metN-metP
  Element: AACTTAAACATTTTG... at -295 (score 71.4)
  metQ (LJ1408): Methionine ABC transporter substrate-binding protein
  metN (LJ1407): Methionine ABC transporter ATP-binding protein
  metP (LJ1406): Methionine ABC transporter permease protein
